Salb-GEM: Glycine and Serine Metabolism
Organism: Streptomyces albus J1074
8 reactions and 12 genes.
The model file names no subsystems; reactions are grouped by the subsystem or pathway that their identifiers have in BiGG, VMH, KEGG or MetaCyc, so a group may be only a fragment of its pathway.

1. glycine C-acetyltransferase (GLYAT), EC 2.3.1.29
   L-2-Amino-3-oxobutanoate + Coenzyme A → Acetyl-CoA + Glycine  (cytoplasm)
   Genes: XNR_0019 or XNR_5920
   Note: Included by getModelFromHomology

2. glycine hydroxymethyltransferase (GHMT2r), EC 2.1.2.1
   L-Serine + 5,6,7,8-Tetrahydrofolate ⇌ Glycine + H2O + 5,10-Methylenetetrahydrofolate  (cytoplasm)
   Genes: XNR_1361
   Note: Included by getModelFromHomology

3. glycerate kinase (GLYCK2), EC 2.7.1.165
   ATP + (R)-Glycerate → D-Glycerate 2-phosphate + ADP + H+  (cytoplasm)
   Genes: XNR_0463 or XNR_4735
   Note: Included by getModelFromHomology

4. L-Homoserine:NAD+ oxidoreductase (HSDxi), EC 1.1.1.3
   L-Homoserine + Nicotinamide adenine dinucleotide ⇌ L-Aspartate 4-semialdehyde + H+ + Nicotinamide adenine dinucleotide - reduced  (cytoplasm)
   Genes: XNR_1479
   Note: Included by getModelFromHomology

5. phosphoglycerate dehydrogenase (PGCD), EC 1.1.1.95
   3-Phospho-D-glycerate + Nicotinamide adenine dinucleotide → 3-Phosphohydroxypyruvate + H+ + Nicotinamide adenine dinucleotide - reduced  (cytoplasm)
   Genes: XNR_1318
   Note: Included by getModelFromHomology

6. phosphoserine transaminase (PSERT), EC 2.6.1.52
   3-Phosphohydroxypyruvate + L-Glutamate ⇌ 2-Oxoglutarate + O-Phospho-L-serine  (cytoplasm)
   Genes: XNR_2290
   Note: Included by getModelFromHomology

7. phosphoserine phosphatase (L-serine) (PSP_L), EC 3.1.3.3
   H2O + O-Phospho-L-serine ⇌ Phosphate + L-Serine  (cytoplasm)
   Genes: XNR_5015
   Note: Included by getModelFromHomology

8. L-serine deaminase (SERD_L), EC 4.3.1.17, 4.3.1.19
   L-Serine → Ammonium + Pyruvate  (cytoplasm)
   Genes: XNR_1362 or XNR_2291 or XNR_4041
   Note: Included by getModelFromHomology